Pathway figure: TRP Channels as Molecular Targets to Relieve Cancer Pain
Paper: TRP Channels as Molecular Targets to Relieve Cancer Pain. Milena Duitama, et al. Biomolecules. 2022 Jan;12(1):1. PMC8774023, F3
Text mining of the figure suggests these Mus musculus genes: ac, lt, Trpa1, Trpv1

Caption: Modulation of the TRPV1 and TRPA1 channels by bradykinin (BK). BK binds to its BR2 receptor, which activates the phospholipase C (PLC) pathway resulting in hydrolysis of phosphatidylinositol bisphosphate (PIP2) into inositol triphosphate (IP3) and diacylglycerol (DAG). IP3 induces the release of Ca2+ from the endoplasmic reticulum, thus, increasing the intracellular Ca2+ concentration. This increase activates protein kinase C (PKC), which phosphorylates TRPV1 and activates adenylate cyclase (AC) resulting in an increase in cAMP activating protein kinase A that phosphorylates TRPA1. DAG is hydrolyzed into AA, which is the precursor for the synthesis of inflammatory mediators, such as prostaglandins (PG), thromboxanes (TX), and leukotrienes (LC), that activate TRPA1. Created with BioRender.com, accessed on 28 June 2021.
